Organism: Homo sapiens

Ligands in cell-cell communication lists:
- IL1F10 (Interleukin-1 family member 10): listed by ICELLNET (via LIANA), ICELLNET v2, LIANA consensus, NicheNet v2; Cytokine: IL1 family; PMID 22315422, 31387327
- IL37 (Interleukin-37): listed by Cellinker (via LIANA), ConnectomeDB2025, NicheNet v2; PMID 25729923
- IL1B (Interleukin-1 beta): listed by CellTalkDB, LIANA consensus; PMID 14715412

Receptor: SIGIRR
Protein name: Single Ig IL-1-related receptor